Lipoprotein biosynthesis (diacylglyceryl transfer) in Streptococcus suis (strain 98HAH33)

Class: Protein modification

Member: Phosphatidylglycerol--prolipoprotein diacylglyceryl transferase, gene lgt (SSU98_1615), UniProt A4W334, EC 2.5.1.145
  L-cysteinyl-[prolipoprotein] + a 1,2-diacyl-sn-glycero-3-phospho-(1'-sn-glycerol) = an S-1,2-diacyl-sn-glyceryl-L-cysteinyl-[prolipoprotein] + sn-glycerol 1-phosphate + H(+) [RHEA:56712]
  Location: Cell membrane; Multi-pass membrane protein
  Evidence for the pathway: by sequence model
